IL-24-induced IGFBP-3 stimulates apoptosis by inhibiting the mTOR pathway in PCa
Mechanistic insights and clinical implications of RNA-binding proteins in prostate cancer. Sepide Javankiani, et al. Discov Oncol. 2026 Dec;17(NA). PMC13031696, F3

IL-24-induced IGFBP-3 stimulates apoptosis by inhibiting the mTOR pathway in PCa. Mcl-1 is transcribed in the nucleus, and its splicing to an oncogenic isoform is carried out by the contribution of RBP SRSF1 and is exported to the cytoplasm. IL-24 upregulates RBP IGFBP-3, which inhibits mTOR activity. mTOR triggers translation of Mcl-1 via phosphorylation of 4E-BP and S6K, allowing them to contribute to the translational machinery producing Mcl-1 protein. Mcl-1 promotes Poly (ADP-ribose) polymerase (PARP), leading to DNA damage repair and cell survival

Automatic matches of the figure's words to Homo sapiens gene names (unchecked): IL24, MTOR, EIF4E, EIF4B, SRSF1
